FZD5+LRP6
Organism: Homo sapiens
Identifier: complex of O75581_Q13467

Regulation collected from pathway and interaction resources:
1. WNT7A (Protein Wnt-7a) acts on FZD5+LRP6 [CellChatDB, CellPhoneDB, HPMR, ICELLNET; PMID 12857724, 23209147, 24032637, 35303793]
2. WNT3A (Protein Wnt-3a) acts on FZD5+LRP6 [CellChatDB, CellPhoneDB, Cellinker, ICELLNET; PMID 23209147, 24032637, 35303793]
3. WNT9B (Protein Wnt-9b) acts on FZD5+LRP6 [CellChatDB, CellPhoneDB, Cellinker, ICELLNET; PMID 18509025, 23209147, 28733458]
4. WNT1 (Proto-oncogene Wnt-1) acts on FZD5+LRP6 [CellChatDB, CellPhoneDB, Cellinker, ICELLNET; PMID 23209147, 28733458]
5. WNT10A (Protein Wnt-10a) acts on FZD5+LRP6 [CellChatDB, CellPhoneDB, Cellinker, ICELLNET; PMID 23209147, 28733458]
6. WNT3 (Proto-oncogene Wnt-3) acts on FZD5+LRP6 [CellChatDB, CellPhoneDB, Cellinker, ICELLNET; PMID 23209147, 28733458]
7. WNT5A (Protein Wnt-5a) acts on FZD5+LRP6 [CellPhoneDB, ICELLNET; PMID 24032637, 35303793]
8. WNT7B (Protein Wnt-7b) acts on FZD5+LRP6 [CellChatDB, CellPhoneDB, Cellinker, ICELLNET; PMID 23209147, 28733458]
9. WNT8A (Protein Wnt-8a) acts on FZD5+LRP6 [CellChatDB, CellPhoneDB, Cellinker, ICELLNET; PMID 23209147, 28733458]
10. WNT8B (Protein Wnt-8b) acts on FZD5+LRP6 [CellChatDB, CellPhoneDB, Cellinker, ICELLNET; PMID 23209147, 28733458]
11. WNT9A (Protein Wnt-9a) acts on FZD5+LRP6 [CellChatDB, CellPhoneDB, Cellinker, ICELLNET; PMID 23209147, 28733458]
12. WNT10B (Protein Wnt-10b) acts on FZD5+LRP6 [CellChatDB, Cellinker; PMID 23209147]
13. WNT16 (Protein Wnt-16) acts on FZD5+LRP6 [CellChatDB, CellPhoneDB, Cellinker; PMID 23209147]
14. WNT2 (Protein Wnt-2) acts on FZD5+LRP6 [CellChatDB, CellPhoneDB, Cellinker; PMID 23209147]
15. WNT2B (Protein Wnt-2b) acts on FZD5+LRP6 [CellChatDB, CellPhoneDB, Cellinker; PMID 23209147]
16. WNT4 (Protein Wnt-4) acts on FZD5+LRP6 [CellChatDB, CellPhoneDB, Cellinker; PMID 23209147]
17. WNT5B (Protein Wnt-5b) acts on FZD5+LRP6 [CellPhoneDB, ICELLNET; PMID 34017835]
18. WNT6 (Protein Wnt-6) acts on FZD5+LRP6 [CellChatDB, CellPhoneDB, Cellinker; PMID 23209147]
19. Signalling regulators without a cited paper, each inhibits FZD5+LRP6: APCDD1, RNF43, ZNRF3 [CellChatDB-cofactors]
20. Signalling regulators without a cited paper, each activates FZD5+LRP6: BAMBI [CellChatDB-cofactors]

Intercellular roles and location: cell surface, cell surface ligand, plasma membrane, receptor, transmembrane